# tRNA splicing endonuclease

Organism: Homo sapiens
Source: CORUM
Cell line: in vitro
Purification: affinity chromatography technology
Reference: PMID 15109492

Subunits (5):
- CLP1 (cleavage factor polyribonucleotide kinase subunit 1): Polyribonucleotide 5'-hydroxyl-kinase Clp1
- TSEN15 (tRNA splicing endonuclease subunit 15): tRNA-splicing endonuclease subunit Sen15
- TSEN2 (tRNA splicing endonuclease subunit 2): tRNA-splicing endonuclease subunit Sen2
- TSEN34 (tRNA splicing endonuclease subunit 34): tRNA-splicing endonuclease subunit Sen34
- TSEN54 (tRNA splicing endonuclease subunit 54): tRNA-splicing endonuclease subunit Sen54

Functions: mRNA splicing, via spliceosome; nucleus; mRNA processing; tRNA processing
